Genomic and non-genomic actions of all-trans retinoic acid (ATRA)
Targeting Angiogenesis for Controlling Neuroblastoma. Subhasree Roy Choudhury, et al. J Oncol. 2012;2012:782020. PMC3163143, F3

Genomic and non-genomic actions of all-trans retinoic acid (ATRA). Genomic action of ATRA includes caspase-8 transcription, cell cycle arrest, and apoptosis. Non-genomic action of ATRA involves induction of PI3K/Akt pathway for upregulation of secretase. ATRA activates retinoic acid receptor (RAR) and MAPK signaling pathway for contribution to differentiation in neuroblastoma.

Text mining of the figure suggests these Homo sapiens genes: RAE1, SKP2, CDH1, ADAM10, APP
Text mining of the figure suggests these Mus musculus genes: Rae1, Skp2, Cdh1, Adam10, App
